ocaperidone
Type: synthetic organic

Targets:
- 5-HT1A receptor [HTR1A] (agonist, full agonist; pKi 8.0; human; PMID 9065439)
- 5-HT1B receptor [HTR1B] (antagonist; pIC50 6.9-7.2; human; PMID 9605573)
- 5-HT1D receptor [HTR1D] (antagonist; pKi 8.7-8.8; human; PMID 8967979)